IMP:L-aspartate ligase (GDP-forming)
KEGG reaction R01135

[Equation]
GTP + IMP + L-Aspartate <=> GDP + Orthophosphate + N6-(1,2-Dicarboxyethyl)-AMP

[Compounds]
- Orthophosphate (C00009, H3PO4)
- GDP (C00035, C10H15N5O11P2)
- GTP (C00044, C10H16N5O14P3)
- L-Aspartate (C00049, C4H7NO4)
- IMP (C00130, C10H13N4O8P)
- N6-(1,2-Dicarboxyethyl)-AMP (C03794, C14H18N5O11P)

[Substrate-product pairs]
- GDP / GTP (RC00002)
- L-Aspartate / N6-(1,2-Dicarboxyethyl)-AMP (RC00458)
- IMP / N6-(1,2-Dicarboxyethyl)-AMP (RC00459)

[Pathways]
- Purine metabolism (map00230)
- Alanine, aspartate and glutamate metabolism (map00250)
- Metabolic pathways (map01100)
- Nucleotide metabolism (map01232)
- Biosynthesis of cofactors (map01240)

[Modules]
- Adenine ribonucleotide biosynthesis, IMP => ADP,ATP (M00049)

[Enzymes]
- adenylosuccinate synthase (EC 6.3.4.4)

[Orthologs]
- adenylosuccinate synthase (purA, ADSS, K01939): human ADSS1, ADSS2; budding yeast ADE12; Arabidopsis ADSS; E. coli purA

[Cross-references]
- RHEA: 15756
